# dTDP-3-dimethylamino-3,4,6-trideoxy-alpha-D-glucopyranose:protomycinolide-IV 5-O-(3-dimethylamino-3,4,6-trideoxy-beta-D-glucosyl)transferase
KEGG reaction R10876
Also called: dTDP-D-desosamine:protomycinolide-IV 5-O-beta-D-desosaminyltransferase

## Equation
dTDP-D-desosamine + Protomycinolide IV <=> Mycinamicin VIII + dTDP

## Compounds
* dTDP (C00363, C10H16N2O11P2)
* dTDP-D-desosamine (C11911, C18H31N3O13P2)
* Mycinamicin VIII (C15684, C29H47NO6)
* Protomycinolide IV (C15685, C21H32O4)

## Substrate-product pairs
* dTDP / dTDP-D-desosamine (RC00005)
* Mycinamicin VIII / Protomycinolide IV (RC00049)

## Pathways
* Biosynthesis of 12-, 14- and 16-membered macrolides (map00522)
* Metabolic pathways (map01100)
* Biosynthesis of secondary metabolites (map01110)

## Modules
* Mycinamicin biosynthesis, malonyl-CoA + methylmalonyl-CoA => protomycinolide IV => mycinamicin II (M00934)

## Enzymes
* (EC 2.4.1.-)

## Orthologs
* protomycinolide IV desosaminyltransferase (mycB, K24529)
